Organism: Homo sapiens
Source: DisGeNet, disease

Members (5):
F7, PLAT, PLAU, SLC23A1, UBIAD1

Category: Intracranial Hemorrhages